MNXR164275: reaction in the MetaNetX namespace

Reaction: a reduced flavin (MNXM728238) + 2 [corrinoid adenosyltranferase]-cob(II)inamide (MNXM743830) = an oxidized flavin (MNXM729100) + 2 [corrinoid adenosyltranferase]-cob(I)inamide (MNXM743831)
Not balanced or not checked.
Compounds:
- a reduced flavin (MNXM728238; chebi:62787), C12H11N4O2*, charge 0, SMILES [*]N1C2=CC(C)=C(C)C=C2NC2=C1NC(=O)NC2=O
- [corrinoid adenosyltranferase]-cob(II)inamide (MNXM743830; metacycM:CPD-20906), C48H72CoN11O8*, charge 1, SMILES [*].CC1=C2N3[C@H]([C@H](CC(N)=O)[C@@]2(C)CCC(=O)NC[C@@H](C)O)[C@]2(C)[N+]4=C(C(C)=C5[N+]6=C(C=C7[N+](=C1[C@@H](CCC(N)=O)C7(C)C)[Co-2]364)[C@@H](CCC(N)=O)[C@]5(C)CC(N)=O)[C@@H](CCC(N)=O)[C@]2(C)CC(N)=O
- an oxidized flavin (MNXM729100; chebi:60531), C12H8N4O2*, charge -1, SMILES [*]N1C2=CC(C)=C(C)C=C2N=C2C(=O)[N-]C(=O)N=C21
- [corrinoid adenosyltranferase]-cob(I)inamide (MNXM743831; metacycM:CPD-20907), C48H72CoN11O8*, charge 0, SMILES [*].CC1=C2N3[C@H]([C@H](CC(N)=O)[C@@]2(C)CCC(=O)NC[C@@H](C)O)[C@]2(C)[N+]4=C(C(C)=C5[N+]6=C(C=C7[N+](=C1[C@@H](CCC(N)=O)C7(C)C)[Co-3]364)[C@@H](CCC(N)=O)[C@]5(C)CC(N)=O)[C@@H](CCC(N)=O)[C@]2(C)CC(N)=O

The same reaction in each source database:
- MetaCyc RXN-19338: a [reduced flavoprotein] + 2 [corrinoid adenosyltranferase]-cob(II)inamide => an [oxidized flavoprotein] + 2 H+ + 2 [corrinoid adenosyltranferase]-cob(I)inamide
